Wax ester (cpd11905) in ModelSEED biochemistry

KEGG C01629

Formed in:
- Long-chain acyl-CoA <=> Wax ester (rxn16316, EC 2.3.1.20)
Consumed in:
- H2O + Wax ester <=> Long-chain alcohol + Long-chain carboxylate (rxn06085, EC 3.1.1.50)